(2-hydroxy-1H-indol-3-yl)acetate (cpd31720) in ModelSEED biochemistry

formula C10H8NO3, charge -1, mass 190.178; SMILES O=C([O-])Cc1c(O)[nH]c2ccccc12; InChIKey CBECDMSAFNHLHY-UHFFFAOYSA-M

Synonyms: 2-hydroxy-IAA; 2-hydroxy-indole-3-acetate; 2-hydroxy-indole-3-acetic acid; 2-hydroxy-indoleacetic acid

MetaCyc CPD-15555

Formed in:
- NADH + O2 + H+ + Indoleacetate => H2O + NAD + (2-hydroxy-1H-indol-3-yl)acetate (rxn41468, EC 1.14.13.235)
Consumed in:
- NADH + O2 + H+ + (2-hydroxy-1H-indol-3-yl)acetate => H2O + NAD + 3-OH-2-oxindole-3-acetate (rxn48004)